Pathway: phospholipid metabolism
Organism: Shouchella clausii (strain KSM-K16) (Alkalihalobacillus clausii)

Class: Lipid metabolism

Member: Phosphate acyltransferase, gene plsX (ABC2303), UniProt Q5WFM2, EC 2.3.1.274
  a fatty acyl-[ACP] + phosphate = an acyl phosphate + holo-[ACP] [RHEA:42292]
  Location: Cytoplasm
  Function: Catalyzes the reversible formation of acyl-phosphate (acyl-PO(4)) from acyl-[acyl-carrier-protein] (acyl-ACP). This enzyme utilizes acyl-ACP as fatty acyl donor, but not acyl-CoA.
  Evidence for the pathway: by sequence model
Member: Glycerol-3-phosphate acyltransferase, gene plsY (ABC1877), UniProt Q5WGU3, EC 2.3.1.275
  an acyl phosphate + sn-glycerol 3-phosphate = a 1-acyl-sn-glycero-3-phosphate + phosphate [RHEA:34075]
  Location: Cell membrane; Multi-pass membrane protein
  Function: Catalyzes the transfer of an acyl group from acyl-phosphate (acyl-PO(4)) to glycerol-3-phosphate (G3P) to form lysophosphatidic acid (LPA). This enzyme utilizes acyl-phosphate as fatty acyl donor, but not acyl-CoA or acyl-ACP.
  Evidence for the pathway: by sequence model
